Reaction: Band membrane protein (methylated, universal, erythrocyte -> 2.1,3,4.1) (MNXM148098) [side 1] = Band membrane protein (methylated, universal, erythrocyte -> 2.1,3,4.1) (MNXM148098) [side 2]
Mass and charge balanced. Transport between compartments.

The same reaction in each source database:
- BiGG: Band membrane protein (methylated, universal, erythrocyte -> 2.1,3,4.1) [model boundary] = Band membrane protein (methylated, universal, erythrocyte -> 2.1,3,4.1) [cytosol]

Names: Demand for Band Membrane Protein (Methylated, Universal, Erythrocyte -> 2.1,3,4.1)

Source identifiers: BiGG SK_bandmt_c
MetaNetX MNXR143365
